Pathway figure: Schematic of the pathway category ‘Plant hormone signal transduction’
Paper: Integrated mRNA and microRNA transcriptome analysis reveals miRNA regulation in response to PVA in potato. Yanlin Li, et al. Sci Rep. 2017;7:16925. PMC5717143, Figure 6
Text mining of the figure suggests these Homo sapiens genes: TMEM37, TF, BDKRB2, BIN2

Caption: Schematic of the pathway category ‘Plant hormone signal transduction’. The map is from the Kyoto Encyclopedia of Genes and Genomes (KEGG) (http://www.genome.jp/kegg/).
